# mmu-miR-466e-3p

Organism: Mus musculus
Source: miRTarBase
Content: experimentally tested microRNA to target interactions; genes are those of the organism named

Weak evidence from HITS-CLIP, PMID 19536157 (3):
- Adgra1 (adhesion G protein-coupled receptor A1)
- Diaph2 (diaphanous related formin 2)
- Tdrd1 (tudor domain containing 1)

Weak evidence from HITS-CLIP, PMID 21258322 (17):
Dph6, Bpifc, Mef2a, Adamts4, Fbxl14, Bsn, Nacc2, Slc16a10, Ss18l1, Mkrn2os, Tacr2, Unc5c, Zfp963, Paxbp1, Lhfpl4, Sass6, Padi2

Weak evidence from HITS-CLIP, PMID 23142080 (9):
- Myt1l (myelin transcription factor 1-like)
- Abi3bp (ABI family member 3 binding protein)
- Chek1 (checkpoint kinase 1)
- Wdr89 (WD repeat domain 89)
- Evi2b (ecotropic viral integration site 2b)
- Ehf (ets homologous factor)
- Arid2 (AT-rich interaction domain 2)
- Rbm47 (RNA binding motif protein 47)
- Mtfr2 (mitochondrial fission regulator 2)

Weak evidence from HITS-CLIP, PMID 23597149 (8):
Acot11, E2f1, Fbxl17, Ly96, Oas3, Stxbp6, Tas1r3, Tbc1d13

Weak evidence from HITS-CLIP, PMID 25083871 (146):
- Ints12 (integrator complex subunit 12)
- Ccdc138 (coiled-coil domain containing 138)
- Nfkbia (nuclear factor of kappa light polypeptide gene enhancer in B cells inhibitor, alpha)
- Haus2 (HAUS augmin-like complex, subunit 2)
- Tctn3 (tectonic family member 3)
- Gtpbp2 (GTP binding protein 2)
- Gfod1 (glucose-fructose oxidoreductase domain containing 1)
- Tmem200a (transmembrane protein 200A)
- Tspan12 (tetraspanin 12)
- Nxpe3 (neurexophilin and PC-esterase domain family, member 3)
- Fzd3 (frizzled class receptor 3)
- Synj2bp (synaptojanin 2 binding protein)
- Ptpro (protein tyrosine phosphatase receptor type O)
- Erich1 (glutamate rich 1)
- Snx27 (sorting nexin family member 27)
- Prl5a1 (prolactin family 5, subfamily a, member 1)
- Ado (2-aminoethanethiol dioxygenase)
- Slc8a1 (solute carrier family 8 (sodium/calcium exchanger), member 1)
- AI429214 (expressed sequence AI429214)
- Loxl3 (lysyl oxidase-like 3)
- Iars2 (isoleucine-tRNA synthetase 2, mitochondrial)
- Gramd1c (GRAM domain containing 1C)
- Casp8 (caspase 8)
- Ppm1k (protein phosphatase 1K (PP2C domain containing))
- Pofut1 (protein O-fucosyltransferase 1)
- Strbp (spermatid perinuclear RNA binding protein)
- Slc7a11 (solute carrier family 7 (cationic amino acid transporter, y+ system), member 11)
- Tbc1d24 (TBC1 domain family, member 24)
- Uty (ubiquitously transcribed tetratricopeptide repeat containing, Y-linked)
- Zfp462 (zinc finger protein 462)
- Pgm2l1 (phosphoglucomutase 2-like 1)
- Plxna1 (plexin A1)
- Arl15 (ADP-ribosylation factor-like 15)
- Sipa1l1 (signal-induced proliferation-associated 1 like 1)
- Atp8b1 (ATPase, class I, type 8B, member 1)
- Zfp941 (zinc finger protein 941)
- Oip5 (Opa interacting protein 5)
- Cxcl5 (C-X-C motif chemokine ligand 5)
- Ptdss1 (phosphatidylserine synthase 1)
- Glra2 (glycine receptor, alpha 2 subunit)
- Srgap3 (SLIT-ROBO Rho GTPase activating protein 3)
- Chic1 (cysteine-rich hydrophobic domain 1)
- Dennd4a (DENN domain containing 4A)
- Pcsk5 (proprotein convertase subtilisin/kexin type 5)
- Rai1 (retinoic acid induced 1)
- Wbp4 (WW domain binding protein 4)
- Fech (ferrochelatase)
- Bub1 (BUB1, mitotic checkpoint serine/threonine kinase)
- Piwil2 (piwi-like RNA-mediated gene silencing 2)
- Rasal2 (RAS protein activator like 2)
- Rsad1 (radical S-adenosyl methionine domain containing 1)
- Ybey (ybeY metallopeptidase)
- Pira1 (paired-Ig-like receptor A1)
- Tmem167 (transmembrane protein 167)
- Tnrc6b (trinucleotide repeat containing 6b)
- Tsc22d3 (TSC22 domain family, member 3)
- Tet3 (tet methylcytosine dioxygenase 3)
- Il15ra (interleukin 15 receptor, alpha chain)
- Pitpnb (phosphatidylinositol transfer protein, beta)
- Rasa2 (RAS p21 protein activator 2)
- Casz1 (castor zinc finger 1)
- Slc16a9 (solute carrier family 16 (monocarboxylic acid transporters), member 9)
- Satb2 (special AT-rich sequence binding protein 2)
- Rbbp5 (retinoblastoma binding protein 5, histone lysine methyltransferase complex subunit)
- Tmem236 (transmembrane protein 236)
- Cd28 (CD28 antigen)
- Pias1 (protein inhibitor of activated STAT 1)
- Ogdh (oxoglutarate (alpha-ketoglutarate) dehydrogenase (lipoamide))
- Ccdc169 (coiled-coil domain containing 169)
- Csrnp3 (cysteine-serine-rich nuclear protein 3)
- Trhr (thyrotropin releasing hormone receptor)
- Nceh1 (neutral cholesterol ester hydrolase 1)
- Zfp608 (zinc finger protein 608)
- Pik3ca (phosphatidylinositol-4,5-bisphosphate 3-kinase catalytic subunit alpha)
- Zbtb39 (zinc finger and BTB domain containing 39)
- Nrf1 (nuclear respiratory factor 1)
- Stard8 (StAR related lipid transfer domain containing 8)
- Mapk1 (mitogen-activated protein kinase 1)
- Trp53rkb (transformation related protein 53 regulating kinase B)
- Uqcc4 (ubiquinol-cytochrome c reductase complex assembly factor 4)
- Stat1 (signal transducer and activator of transcription 1)
- Slc1a7 (solute carrier family 1 (glutamate transporter), member 7)
- Gabra2 (gamma-aminobutyric acid type A receptor subunit alpha 2)
- Slc22a15 (solute carrier family 22 (organic anion/cation transporter), member 15)
- 1110059G10Rik (RIKEN cDNA 1110059G10 gene)
- Lrrc75b (leucine rich repeat containing 75B)
- Rad51d (RAD51 paralog D)
- Il3 (interleukin 3)
- Zfp874b (zinc finger protein 874b)
- Ccpg1 (cell cycle progression 1)
- Arl8a (ADP-ribosylation factor-like 8A)
- Prkcd (protein kinase C, delta)
- Akap7 (A kinase anchor protein 7)
- Rassf5 (Ras association (RalGDS/AF-6) domain family member 5)
- Serpinb10 (serine (or cysteine) peptidase inhibitor, clade B (ovalbumin), member 10)
- Prkca (protein kinase C, alpha)
- Pira2 (paired-Ig-like receptor A2)
- Arhgef33 (Rho guanine nucleotide exchange factor 33)
- Atf7 (activating transcription factor 7)
- Plag1 (pleiomorphic adenoma gene 1)
- Ptprr (protein tyrosine phosphatase receptor type R)
- Camsap2 (calmodulin regulated spectrin-associated protein family, member 2)
- Rbbp9 (retinoblastoma binding protein 9, serine hydrolase)
- Ccna2 (cyclin A2)
- Alg6 (ALG6 alpha-1,3-glucosyltransferase)
- Nln (neurolysin (metallopeptidase M3 family))
- Rbm41 (RNA binding motif protein 41)
- Scn2a (sodium channel, voltage-gated, type II, alpha)
- Hecw1 (HECT, C2 and WW domain containing E3 ubiquitin protein ligase 1)
- Golt1a (golgi transport 1A)
- Fbxo45 (F-box protein 45)
- Iws1 (IWS1, SUPT6 interacting protein)
- A630001G21Rik (RIKEN cDNA A630001G21 gene)
- Ephb3 (Eph receptor B3)
- Sort1 (sortilin 1)
- Tmem161b (transmembrane protein 161B)
- Mfsd2b (MFSD2 lysolipid transporter B, sphingolipid)
- Gstt3 (glutathione S-transferase, theta 3)
- Mindy2 (MINDY lysine 48 deubiquitinase 2)
- Zfp446 (zinc finger protein 446)
- Slc28a3 (solute carrier family 28 (sodium-coupled nucleoside transporter), member 3)
- Ythdc2 (YTH domain containing 2)
- Ttc7 (tetratricopeptide repeat domain 7)
- Wfdc12 (WAP four-disulfide core domain 12)
- Tigd5 (tigger transposable element derived 5)
- Mbd4 (methyl-CpG binding domain protein 4)
- Cdk19 (cyclin dependent kinase 19)
- Lrrc71 (leucine rich repeat containing 71)
- Htt (huntingtin)
- B3gnt2 (UDP-GlcNAc:betaGal beta-1,3-N-acetylglucosaminyltransferase 2)
- Gprasp3 (G protein-coupled receptor associated sorting protein family member 3)
- Neu4 (sialidase 4)
- Pdxk (pyridoxal (pyridoxine, vitamin B6) kinase)
- Etfbkmt (electron transfer flavoprotein beta subunit lysine methyltransferase)
- Pcnx4 (pecanex homolog 4)
- Txlnb (taxilin beta)
- Nectin4 (nectin cell adhesion molecule 4)
- Tpte (transmembrane phosphatase with tensin homology)
- Twist2 (twist basic helix-loop-helix transcription factor 2)
- Dcdc2a (doublecortin domain containing 2a)
- Ca5b (carbonic anhydrase 5B)
- Mtf1 (metal response element binding transcription factor 1)
- Spry1 (sprouty RTK signaling antagonist 1)
- Cysltr1 (cysteinyl leukotriene receptor 1)
- Slc35g1 (solute carrier family 35, member G1)
- Ikzf5 (IKAROS family zinc finger 5)
